N-Methylscopolamine
Rattus norvegicus, Comparative Toxicogenomics Database, MeSH D019832

N-Methylscopolamine binds to protein:
- Chrm1, Chrm2 (PMID 14559291)
- Chrm3 (PMID 12435818)

Interactions in context:
- Pilocarpine inhibits the reaction [N-Methylscopolamine binds to CHRM1 protein] (PMID 16137708)
- Pilocarpine promotes the reaction [N-Methylscopolamine binds to CHRM1 protein] (PMID 14559291)
- Pilocarpine promotes the reaction [N-Methylscopolamine binds to CHRM2 protein] (PMID 14559291)

Effects on cell and tissue processes:
- [Oxotremorine co-treated with N-Methylscopolamine] results in increased cardiac muscle contraction, in Heart (PMID 11484908)
- [Oxotremorine co-treated with N-Methylscopolamine] results in increased regulation of blood pressure, in Cardiovascular System (PMID 11484908)
- N-Methylscopolamine results in increased regulation of heart rate, in Heart (PMID 11484908)
